Transient Receptor Potential Ca2+/Cation Channel (TRP-CC)
Organism: Homo sapiens
Source: TCDB, family

Members (19):
- TRPA1, TRPC1, TRPC3, TRPC4, TRPC5, TRPC6, TRPM1, TRPM2, TRPM3, TRPM4, TRPM5, TRPM6, TRPM7, TRPM8, TRPV1, TRPV2, TRPV3, TRPV5, TRPV6